EC 3.5.5.8: thiocyanate hydrolase (BRENDA)
Reaction: thiocyanate + 2 H2O = carbonyl sulfide + NH3 + HO-
Class: Hydrolases > Acting on carbon-nitrogen bonds, other than peptide bonds > In nitriles
Synonyms: SCNase
MetaCyc pathways: thiocyanate degradation II

Protein in Thiobacillus thioparus: studied in [Shearer 2000, Katayama 1998, Katayama 1992, Kataoka 2006, Katayama 2006, Arakawa 2007]; scnB (O66186), scnA (O66187), scnC (O66188) (scnB (O66186): subunit beta; scnA (O66187): subunit alpha; scnC (O66188): subunit gamma) [Arakawa 2009]; scnA (O66187), scnB (O66186), scnC (O66188) (O66187 subunit alpha, O66186 subunit beta, O66188 subunit gamma) [Yamanaka 2013]
Natural substrates and products in Thiobacillus thioparus: thiocyanate + H2O -> carbonyl sulfide + NH3 + OH- [Shearer 2000, Katayama 1998, Katayama 1992, Kataoka 2006, Katayama 2006]; thiocyanate + H2O -> carbonyl sulfide + NH3 + HO- [Yamanaka 2013]
Substrates and products in Thiobacillus thioparus: thiocyanate + H2O -> carbonyl sulfide + NH3 + OH- (via multiple reaction steps) [Katayama 2006]; thiocyanate + H2O -> carbonyl sulfide + NH3 + OH- [Arakawa 2007, Arakawa 2009]; methacrylonitrile + H2O -> ? [Yamanaka 2013]
Metals and ions in Thiobacillus thioparus: Co3+ (metalloenzyme, high active-site sequence homology with nitrile hydratase suggests ligation of Co3+ in metal center similar to nitrile hydratase) [Shearer 2000]; Co2+ (cobalt-containing metalloenzyme, 0.86 Co2+ per enzyme trimer, binding to the gamma-subunit requires the presence of activator protein P15K mediating the Co2+ incorporation, overview) [Kataoka 2006]; Co2+ (cobalt-containing metalloenzyme, 1 Co2+ per enzyme trimer, binding site, H124VVVCTLCSCYPRPILGQSPEWYR147, in the gamma-subunit with close relation to nitrile hydratase, absorption spectrum analysis, overview) [Katayama 2006]; Co3+ (contains a five-coordinate cobalt(III) center) [Arakawa 2007]; Co3+ (contains cobalt) [Yamanaka 2013]
Activators (+) in Thiobacillus thioparus: expression of thiocyanate hydrolase is promoted by its activator protein P15K [Kataoka 2006]
KM in Thiobacillus thioparus: 11 mM for thiocyanate [Katayama 1992]; 11 mM for Methacrylonitrile (wild type enzyme, at pH 7.5 and 27°C) [Yamanaka 2013]; 93 mM for Methacrylonitrile (mutant enzyme R90F, at pH 7.5 and 27°C) [Yamanaka 2013]; 160 mM for Methacrylonitrile (mutant enzyme R136W, at pH 7.5 and 27°C) [Yamanaka 2013]
kcat in Thiobacillus thioparus: 2 s-1 for Methacrylonitrile (mutant enzyme R136W, at pH 7.5 and 27°C) [Yamanaka 2013]; 2.1 s-1 for Methacrylonitrile (mutant enzyme R90F, at pH 7.5 and 27°C) [Yamanaka 2013]; 57 s-1 for Methacrylonitrile (wild type enzyme, at pH 7.5 and 27°C) [Yamanaka 2013]
Specific activity in Thiobacillus thioparus: 23.3 µmol/min/mg [Katayama 1992]; 32 µmol/min/mg (purified native enzyme) [Kataoka 2006]
Source tissue in Thiobacillus thioparus: the organism is obligately chemilithoautotrophic sulfur-oxidizing and uses thiocyanate as sole energy source [Katayama 2006]
Post-translational modification in Thiobacillus thioparus: Cys113 is posttranslationally oxidized to cysteinesulfinic acid [Katayama 2006]
Variants in Thiobacillus thioparus: R136W (the mutant of the gamma subunit shows no thiocyanate hydrolysis activity but does catalyze the hydration of nitriles) [Yamanaka 2013]; R90F (the mutant of the beta subunit shows no thiocyanate hydrolysis activity but does catalyze the hydration of nitriles) [Yamanaka 2013]
Subunits in Thiobacillus thioparus: hexamer (2 * 19000 + 2 * 23000 + 2 * 32000, deduced from amino acid sequence, SDS-PAGE) [Katayama 1998, Katayama 1992]; dodecamer (heterododecamer (alphabetagamma)4 of heterotrimers) [Kataoka 2006]; trimer (heterotrimer alphabetagamma) [Katayama 2006]; heterododecamer (x-ray crystallography) [Arakawa 2007]
Molecular weight in Thiobacillus thioparus: 19000 Da (2 * 19000 + 2 * 23000 + 2 * 32000, deduced from amino acid sequence, SDS-PAGE) [Katayama 1998, Katayama 1992]; 23000 Da (2 * 19000 + 2 * 23000 + 2 * 32000, deduced from amino acid sequence, SDS-PAGE) [Katayama 1998, Katayama 1992]; 32000 Da (2 * 19000 + 2 * 23000 + 2 * 32000, deduced from amino acid sequence, SDS-PAGE) [Katayama 1998, Katayama 1992]; 126000 Da (gel filtration) [Katayama 1992]; 142000 Da (native PAGE) [Katayama 1992]; 140000 Da (native and apo-enzyme, gel filtration) [Kataoka 2006]; 240000 Da (gel filtration) [Arakawa 2007]
pH optimum in Thiobacillus thioparus: 7.5-8 [Katayama 1992]
Temperature optimum in Thiobacillus thioparus: 35 °C [Katayama 1992]
Temperature range in Thiobacillus thioparus: 30-40 °C (enzyme shows high activity within this range) [Katayama 1992]
Thermal stability in Thiobacillus thioparus: 60 °C (treatment of the enzyme at 60°C for 5 min decreases activity below 10% of the original) [Katayama 1992]
Oxidation stability in Thiobacillus thioparus: when recombinant SCNase, containing gammaCys131-SO2 and gammaCys133-SO(H) modifications in the cobalt center, is stored at 20°C under aerobic conditions for 4 months, no enzymatic activity is detected [Arakawa 2009]; when recombinant SCNase, containing gammaCys131-SO2- and gammaCys133-SO(H) modifications in the cobalt center, is stored at 20°C under aerobic conditions for 4 months, no enzymatic activity is detected [Arakawa 2009]
Crystal structure in Thiobacillus thioparus: hanging drop vapour diffusion method with 0.1 M potassium phosphate (pH 7.6) containing 1.5 M Na/K L-(+) tartrate or 0.1 M potassium phosphate (pH 7.2) containing 2 M ammonium sulfate for apo- or native SCNase, respectively [Arakawa 2007]; hanging drop vapor diffusion method, using 0.1 M potassium phosphate (pH 7.2) containing 2.0 M ammonium sulfate for purified SCNase or 0.1 M potassium phosphate (pH 6.9) containing 1.5 M Na/K tartrate for spontaneously activated SCNase and inactivated SCNase, respectively [Arakawa 2009]; mutant R136W, hanging drop vapor diffusion method, using 0.1 M potassium phosphate (pH 7.2) and 1.4 M sodium potassium tartrate [Yamanaka 2013]
Cloning in Thiobacillus thioparus: expression in Escherichia coli [Katayama 1998]; expression of the alpha, beta, and gamma subunits in Escherichia coli, the subunits assemble to an apo-heterododecamer (alphabetagamma)4 like the wild-type enzyme exhibiting no catalytic activity due to lack of bound Co2+ irrespective of the cobalt concentration in the medium, coepression of enzyme with activator protein P15K leads to a functional Co2+-bound enzyme which exhibits 78% of native enzyme activity, optimization of conditions, overview [Kataoka 2006]; DNA and amino acid sequence determination and analysis [Katayama 2006]; expressed in Escherichia coli BL21(DE3) cells [Arakawa 2009]; expressed in Escherichia coli BL21-AI(DE3) cells [Yamanaka 2013]
Purification in Thiobacillus thioparus: ammonium sulfate precipitation, DEAE-Sephacyl, hydroxylapatite [Katayama 1992]; native enzyme from strain THI115, and recombinant enzyme from Echerichia coli strain BL21(DE3) by three steps of butyl-resin chromatography, hydroxyapatite and ion exchange chromatography, or by 4 steps of butyl-resin chromatography and gel filtration [Kataoka 2006]
Names used in Thiobacillus thioparus: SCNase [Kataoka 2006, Katayama 2006, Arakawa 2007, Arakawa 2009, Yamanaka 2013]

Protein in Thiohalophilus thiocyanatoxydans: studied in [Bezsudnova 2007]
Substrates and products in Thiohalophilus thiocyanatoxydans: does not use thiosulfate as a substrate [Bezsudnova 2007]; thiocyanate + H2O -> carbonyl sulfide + NH3 + OH- [Bezsudnova 2007]
Metals and ions in Thiohalophilus thiocyanatoxydans: Co2+ (contains 0.64 atoms Co2+ per heterotrimer) [Bezsudnova 2007]; Fe2+ (contains 0.41 atoms Fe2+ per heterotrimer) [Bezsudnova 2007]
Inhibitors (-) in Thiohalophilus thiocyanatoxydans: acetate (inhibitory at 20 mM) [Bezsudnova 2007]; azide (inhibitory at 20 mM) [Bezsudnova 2007]; Borate (inhibitory at 20 mM) [Bezsudnova 2007]; Br- (inhibitory at 20 mM) [Bezsudnova 2007]; Cl- (inhibitory at 20 mM) [Bezsudnova 2007]; Cyanate (significant inhibition) [Bezsudnova 2007]; nitrate (inhibitory at 20 mM) [Bezsudnova 2007]; nitrite (inhibitory at 20 mM) [Bezsudnova 2007]; sulfite (inhibitory at 20 mM) [Bezsudnova 2007]
Ki in Thiohalophilus thiocyanatoxydans: 0.2 mM for Cyanate [Bezsudnova 2007]
Specific activity in Thiohalophilus thiocyanatoxydans: 0.03 µmol/min/mg (crude extract, in 0.1 M potassium phosphate buffer at 37°C and pH 7.5) [Bezsudnova 2007]; 3.3 µmol/min/mg (after 110fold purification, in 0.1 M potassium phosphate buffer at 37°C and pH 7.5) [Bezsudnova 2007]
Subunits in Thiohalophilus thiocyanatoxydans: heterohexamer (2 * 29000 + 2 * 19000 + 2 * 17000, gel filtration) [Bezsudnova 2007]
Molecular weight in Thiohalophilus thiocyanatoxydans: 17000 Da (2 * 29000 + 2 * 19000 + 2 * 17000, gel filtration) [Bezsudnova 2007]; 19000 Da (2 * 29000 + 2 * 19000 + 2 * 17000, gel filtration) [Bezsudnova 2007]; 29000 Da (2 * 29000 + 2 * 19000 + 2 * 17000, gel filtration) [Bezsudnova 2007]; 130000 Da (gel filtration) [Bezsudnova 2007]; 140000 Da (SDS-PAGE) [Bezsudnova 2007]
pH optimum in Thiohalophilus thiocyanatoxydans: 7.5-8 [Bezsudnova 2007]
Purification in Thiohalophilus thiocyanatoxydans: DEAE-Sepharose column chromatography, Mono Q GI column chromatography, and Superdex 200 gel filtration [Bezsudnova 2007]

Protein in Alphaproteobacteria: studied in [Hussain 2013]
Natural substrates and products in Alphaproteobacteria: thiocyanate + H2O -> carbonyl sulfide + NH3 + HO- [Hussain 2013]
Activators (+) in Alphaproteobacteria: thiocyanate (maximum activity at 20-40 mM thiocyanate) [Hussain 2013]
Subunits in Alphaproteobacteria: x * 50000, SDS-PAGE [Hussain 2013]; x * 50267, calculated from amino acid sequence [Hussain 2013]
Molecular weight in Alphaproteobacteria: 50000 Da (x * 50000, SDS-PAGE) [Hussain 2013]; 50267 Da (x * 50267, calculated from amino acid sequence) [Hussain 2013]
pH optimum in Alphaproteobacteria: 6-6.5 [Hussain 2013]
Temperature optimum in Alphaproteobacteria: 30-70 °C [Hussain 2013]
Temperature range in Alphaproteobacteria: 30-70 °C [Hussain 2013]
Thermal stability in Alphaproteobacteria: 4 °C (incubating recombinant enzyme on ice for 3 h reduces the enzyme activity to 2% of the original activity and subsequent heating at 60°C for 15 min returns the activity to the original level) [Hussain 2013]; 30-80 °C (the activity of the recombinant enzyme is completely retained after heat treatment at temperatures from 30 to 70°C, but is decreased by heating at 80°C for 5 min to 80%, to 60% at 90°C, and to 50% at 100°C) [Hussain 2013]
Storage in Alphaproteobacteria: -20°C, recombinant enzyme, 1 week, complete loss of activity (72% of the original activity is recovered by the heat treatment of 60°C for 15 min) [Hussain 2013]
Cloning in Alphaproteobacteria: expressed in Escherichia coli Rosetta-gami B and BL21(DE3) cells [Hussain 2013]
Purification in Alphaproteobacteria: hydroxyapatite column chromatography (native enzyme) and glutathione Sepharose column chromatography (recombinant enzyme). The activity of the enzyme purified at room temperature is 1.4times that of the enzyme purified at 4°C [Hussain 2013]
Names used in Alphaproteobacteria: SCNase [Hussain 2013]

Protein in Thiobacillus thioparus THI115: studied in [Kataoka 2006, Katayama 2006, Arakawa 2007]; scnA (O66187), scnB (O66186), scnC (O66188) (O66187 subunit alpha, O66186 subunit beta, O66188 subunit gamma) [Yamanaka 2013]
Natural substrates and products in Thiobacillus thioparus THI115: thiocyanate + H2O -> carbonyl sulfide + NH3 + OH- [Kataoka 2006, Katayama 2006]; thiocyanate + H2O -> carbonyl sulfide + NH3 + HO- [Yamanaka 2013]
Substrates and products in Thiobacillus thioparus THI115: thiocyanate + H2O -> carbonyl sulfide + NH3 + OH- (via multiple reaction steps) [Katayama 2006]; thiocyanate + H2O -> carbonyl sulfide + NH3 + OH- [Arakawa 2007]; methacrylonitrile + H2O -> ? [Yamanaka 2013]

Protein in Klebsiella pneumoniae / Ralstonia sp.: studied in [Chaudhari 2010]
Substrates and products in Klebsiella pneumoniae / Ralstonia sp.: thiocyanate + H2O -> carbonyl sulfide + NH3 + OH- [Chaudhari 2010]
Inhibitors (-) in Klebsiella pneumoniae / Ralstonia sp.: significant inhibition (97%) in the activity of thiocyanate hydrolase is observed when the enzyme is bubbled with CO [Chaudhari 2010]

Protein in Alphaproteobacteria THI201: studied in [Hussain 2013]
Natural substrates and products in Alphaproteobacteria THI201: thiocyanate + H2O -> carbonyl sulfide + NH3 + HO- [Hussain 2013]

References:
[Shearer 2000] Shearer, J.; Kung, I.Y.; Lovell, S.; Kovacs, J.A. A Co(III) complex in a mixed sulfur/nitrogen ligand environment: modelling the substrate- and product-bound forms of the metalloenzyme thiocyanate hydrolase (2000), Inorg. Chem., 39, 4998-4999.
[Katayama 1998] Katayama, Y.; Matsushita, Y.; Kaneko, M.; Kondo, M.; Mizuno, T.; Nyunoya, H. Cloning of genes coding for the three subunits of thiocyanate hydrolase of Thiobacillus thioparus THI 115 and their evolutionary relationships to nitrile hydratase (1998), J. Bacteriol., 180, 2583-2589.
[Katayama 1992] Katayama, Y; Narahara, Y.; Inoue, Y.; Amano, F.; Kanagawa, T.; Kuraishi, H. A thiocyanate hydrolase of Thiobacillus thioparus: a novel enzyme catalyzing the formation of carbonyl sulfide from thiocyanate (1992), J. Biol. Chem., 267, 9170-9175.
[Kataoka 2006] Kataoka, S.; Arakawa, T.; Hori, S.; Katayama, Y.; Hara, Y.; Matsushita, Y.; Nakayama, H.; Yohda, M.; Nyunoya, H.; Dohmae, N.; Maeda, M.; Odaka, M. Functional expression of thiocyanate hydrolase is promoted by its activator protein, P15K (2006), FEBS Lett., 580, 4667-4672.
[Katayama 2006] Katayama, Y.; Hashimoto, K.; Nakayama, H.; Mino, H.; Nojiri, M.; Ono, T.; Nyunoya, H.; Yohda, M.; Takio, K.; Odaka, M. Thiocyanate hydrolase is a cobalt-containing metalloenzyme with a cysteine-sulfinic acid ligand (2006), J. Am. Chem. Soc., 128, 728-729.
[Bezsudnova 2007] Bezsudnova, E.Y.; Sorokin, D.Y.; Tikhonova, T.V.; Popov, V.O. Thiocyanate hydrolase, the primary enzyme initiating thiocyanate degradation in the novel obligately chemolithoautotrophic halophilic sulfur-oxidizing bacterium Thiohalophilus thiocyanoxidans (2007), Biochim. Biophys. Acta, 1774, 1563-1570.
[Arakawa 2007] Arakawa, T.; Kawano, Y.; Kataoka, S.; Katayama, Y.; Kamiya, N.; Yohda, M.; Odaka, M. Structure of thiocyanate hydrolase: a new nitrile hydratase family protein with a novel five-coordinate cobalt(III) center (2007), J. Mol. Biol., 366, 1497-1509.
[Chaudhari 2010] Chaudhari, A.U.; Kodam, K.M. Biodegradation of thiocyanate using co-culture of Klebsiella pneumoniae and Ralstonia sp (2010), Appl. Microbiol. Biotechnol., 85, 1167-1174.
[Arakawa 2009] Arakawa, T.; Kawano, Y.; Katayama, Y.; Nakayama, H.; Dohmae, N.; Yohda, M.; Odaka, M. Structural basis for catalytic activation of thiocyanate hydrolase involving metal-ligated cysteine modification (2009), J. Am. Chem. Soc., 131, 14838-14843.
[Yamanaka 2013] Yamanaka, Y.; Arakawa, T.; Watanabe, T.; Namima, S.; Sato, M.; Hori, S.; Ohtaki, A.; Noguchi, K.; Katayama, Y.; Yohda, M.; Odaka, M. Two arginine residues in the substrate pocket predominantly control the substrate selectivity of thiocyanate hydrolase (2013), J. Biosci. Bioeng., 116, 22-27.
[Hussain 2013] Hussain, A.; Ogawa, T.; Saito, M.; Sekine, T.; Nameki, M.; Matsushita, Y.; Hayashi, T.; Katayama, Y. Cloning and expression of a gene encoding a novel thermostable thiocyanate-degrading enzyme from a mesophilic Alphaproteobacteria strain THI201 (2013), Microbiology, 159, 2294-2302.